A human gene variant entry

[Variations]
mutation S74I; ClinVar: 3258; dbSNP: rs104894658
mutation S120R; ClinVar: 3260; dbSNP: rs104894656
mutation R128C; ClinVar: 3261; dbSNP: rs104894657
mutation D107N; ClinVar: 3262; dbSNP: rs104894661
mutation C251F; ClinVar: 3264; dbSNP: rs104894662
mutation R137W; ClinVar: 3265; dbSNP: rs104894660
mutation Y254C; ClinVar: 3266; dbSNP: rs28940892

[Networks]
CRH-ACTH-cortisol signaling (nt06310)

[Diseases]
Familial glucocorticoid deficiency (H00256)

This variant is MC2R mutation.
KEGG variant 4158v1, Homo sapiens
Type: Loss of function
Gene: MC2R  adrenocorticotropic hormone receptor

[References]
Chan LF et al. Familial glucocorticoid deficiency: advances in the molecular understanding of ACTH action. Horm Res 69:75-82 (2008) doi:10.1159/000111810
Tsigos C. Isolated glucocorticoid deficiency and ACTH receptor mutations. Arch Med Res 30:475-80 (1999) doi:10.1016/S0188-0128(99)00057-3
Chung TT et al. The majority of adrenocorticotropin receptor (melanocortin 2 receptor) mutations found in familial glucocorticoid deficiency type 1 lead to defective trafficking  of the receptor to the cell surface. J Clin Endocrinol Metab 93:4948-54 (2008) doi:10.1210/jc.2008-1744
Meimaridou E et al. Familial glucocorticoid deficiency: New genes and mechanisms. Mol Cell Endocrinol 371:195-200 (2013) doi:10.1016/j.mce.2012.12.010
Metherell LA et al. The genetics of ACTH resistance syndromes. Best Pract Res Clin Endocrinol Metab 20:547-60 (2006) doi:10.1016/j.beem.2006.09.002
